Reaction: 3'-Keto-3'-deoxy-AMP <-> 3'-Amino-3'-deoxy-AMP (SABIO-RK)
Pathways: Biosynthesis of secondary metabolites; Biosynthesis of various secondary metabolites - part 2; Metabolic pathways; Puromycin biosynthesis
KEGG Reaction: R05670